2-(4-(1-(hydroxyimino)-2,3-dihydro-1H-inden-5-yl)-3-(pyridin-4-yl)-1H-pyrazol-1-yl)ethan-1-ol
Homo sapiens, Comparative Toxicogenomics Database, MeSH C540167

2-(4-(1-(hydroxyimino)-2,3-dihydro-1H-inden-5-yl)-3-(pyridin-4-yl)-1H-pyrazol-1-yl)ethan-1-ol results in increased expression of protein:
- F3 (PMID 25569083)

2-(4-(1-(hydroxyimino)-2,3-dihydro-1H-inden-5-yl)-3-(pyridin-4-yl)-1H-pyrazol-1-yl)ethan-1-ol results in increased activity of protein:
- HSF1 (PMID 34170685)
